Macroautophagy (part 1 of 2)

Organism: Homo sapiens
Source: Reactome R-HSA-1632852; GO: macroautophagy (GO:0016236)

Macroautophagy (hereafter referred to as autophagy) acts as a buffer against starvation by liberating building materials and energy sources from cellular components. It has additional roles in embryonic development, removal of apoptotic cells or organelles, antigen presentation, protection against toxins and as a degradation route for aggregate-prone proteins and infectious agents. The dysregulation of autophagy is involved in several human diseases, for example, Crohn's disease, cancer and neurodegeneration (Ravikumar et al. 2010).
Autophagy is highly conserved from yeast to humans; much of the machinery was first identified in yeast (see Klionsky et al. 2011). Initially, double-membraned cup-shaped structures called the isolation membrane or phagophore engulf portions of cytoplasm. The membranes fuse to form the autophagosome. In yeast cells, autophagosomes are formed at the phagophore assembly site (PAS) next to the vacuole. In mammals, autophagosomes appear throughout the cytoplasm then move along microtubules towards the microtubule-organising centre. This transport requires microtubules and the function of dynein motor proteins; depolymerization of microtubules or inhibition of dynein-dependent transport results in inhibition of autophagy (Kochl et al. 2006, Kimura et al. 2008). Autophagosomes fuse with lysosomes forming autolysosomes whose contents are degraded by lysosomal hydrolases (Mizushima et al. 2011).
The origins of the autophagosomal membrane and the incorporation of existing membrane material have been extensively debated. The endoplasmic reticulum (ER), mitochondria, mitochondria-associated ER membranes (MAMs), the Golgi, the plasma membrane and recycling endosomes have all been implicated in the nucleation of the isolation membrane and subsequent growth of the membrane (Lamb et al. 2013). Recently 3D tomographic imaging of isolation membranes has shown the cup-shaped isolation membrane tightly sandwiched between two sheets of ER and physically connected to the ER through a narrow membrane tube (Hayashi-Nishino et al. 2009, Yla-Anttila et al. 2009). This suggests that isolation membrane formation and elongation are guided by adjacent ER sheets, supporting the now prevalent 'ER cradle' model, which suggests that the isolation membrane arises from the ER (Hayashi-Nishino et al. 2009, Shibutani & Yoshimori 2014).
Autophagy is tightly regulated. The induction of autophagy in response to starvation is partly mediated by inactivation of the mammalian target of rapamycin (mTOR) (Noda & Ohsumi 1998) and activation of Jun N-terminal kinase (JNK), while energy loss induces autophagy by activation of AMP kinase (AMPK). Other pathways regulating autophagy are regulated by calcium, cyclic AMP, calpains and the inositol trisphosphate (IP3) receptor (Rubinsztein et al. 2012).
In mammals, two complexes cooperatively produce the isolation membrane. The ULK complex consists of ULK1/2, ATG13, (FIP200) and ATG101 (Alers et al. 2012). The PIK3C3-containing Beclin-1 complex consists of PIK3C3 (Vps34), BECN1 (Beclin-1, Atg6), PIK3R4 (p150, Vps15) and ATG14 (Barkor) (Matsunaga et al. 2009, Zhong et al. 2009). A similar complex where ATG14 is replaced by UVRAG functions later in autophagosome maturation and endocytic traffic (Itakura et al. 2008, Liang et al. 2008). Binding of KIAA0226 to this complex negatively regulates the maturation process (Matsunaga et al. 2009). The ULK and Beclin-1 complexes are recruited to specific autophagosome nucleation regions where they stimulate phosphatidylinositol-3-phosphate (PI3P) production and facilitate the elongation and initial membrane curvature of the phagophore membrane (Carlsson & Simonsen 2015).
The ULK complex is considered the most upstream component of the mammalian autophagy pathway (Itakura & Mizushima 2010), acting as an integrator of the autophagy signals downstream of mTORC1. It is not fully understood how ULK1 is modulated in response to environmental cues. Phosphorylation plays an essential role (Dunlop & Tee 2013) but it is not clear how phosphorylation regulates ULK1 activities (Ravikumar et al. 2010). ULK1 kinase activity is required for autophagy, but the substrate(s) of ULK1 that mediate its autophagic function are not certain. ULK1 may also have kinase-independent functions in autophagy (Wong et al. 2013).
PIK3C3 (Vps34) is a class III phosphatidylinositol 3-kinase that produces PI3P. It is essential for the early stages of autophagy and colocalizes strongly with early autophagosome markers (Axe et al. 2008). BECN1 binds several further proteins that affect autophagosome formation. Partners that induce autophagy include AMBRA1 (Fimia et al. 2007), UVRAG (Liang et al. 2006) and SH3GLB1 (Takahashi et al. 2007). Binding of BCL2 or BCL2L1 (Bcl-xL) inhibit autophagy (Pattingre et al. 2005, Ciechomska et al. 2009). The inositol 1,4,5-trisphosphate receptor complex that binds BCL2 also interacts with BECN1, inhibiting autophagy (Vincencio et al. 2009). CISD2 (Nutrient-deprivation autophagy factor-1, NAF1), a component in the IP3R complex, interacts with BCL2 at the ER and stabilizes the BCL2-BECN1 interaction (Chang et al. 2010). Starvation leads to activation of c-Jun NH2-terminal kinase-1 (JNK1), which results in the phosphorylation of BCL2 and BCL2L1, which release their binding to BECN1 and thus induces autophagosome formation (Wei et al. 2008).
AMBRA1 can simultaneously bind dynein and the Beclin-1 complex. During nutrient starvation, AMBRA1 is phosphorylated in a ULK1-dependent manner (Di Bartolomeo et al. 2010). This phosphorylation releases AMBRA1-associated Beclin-1 complexes from dynein and the microtubule network, freeing the complex to translocate to autophagy initiation sites (Di Bartolomeo et al. 2010).
A characteristic of this early phase of autophagosome formation is the formation of PI3P-enriched ER-associated structures called omegasomes (Axe et al. 2008) or cradles (Hayashi-Nishino et al. 2009). Omegasomes appear to concentrate at or near the connected mitochondria-associated ER membrane (Hamasaki et al. 2013). However, the phagophore also can incorporate existing material from other membrane sources such as ER exit sites (ERES), the ER-Golgi intermediate compartment (ERGIC), the Golgi, the plasma membrane and recycling endosomes (Carlsson & Simonsen 2015). Omegasomes lead to the formation of the isolation membrane or phagophore, which is thought to form de novo by an unknown mechanism (Simonsen & Stenmark 2008, Roberts & Ktistakis 2013). Phagophore expansion is probably mediated by membrane uptake from endomembranes and semi-autonomous organelles (Lamb et al. 2013, Shibutani & Yoshimori 2014).
ATG9 is a direct target of ULK1. In nutrient-rich conditions mammalian ATG9 is localized to the trans-Golgi network and endosomes (including early, late and recycling endosomes), whereas under starvation conditions it is localized to autophagosomes, in a process that is dependent on ULK1 (Young et al. 2006). ATG9 is believed to play a role in the delivery of vesicles derived from existing membranes to the expanding phagophore (Lamb et al. 2013). Yeast Atg9 forms a complex with Atg2 and Atg18 (Reggiori et al. 2004).
PI3P produced at the initiation site is sensed by WIPI2b, the mammalian homologue of Atg18 (Polson et al. 2010). WIPI2b then recruits Atg16L1 (Dooley et al. 2014). There are four WIPI proteins in mammalian cells (Proikas-Cezanne et al. 2015). They are all likely bind PI3P and be recruited to membranes but the function of WIPI1, 3 and 4 in autophagy is not yet clear. WIPI4 (WDR45) has been shown to bind Atg2 and to be involved in lipid droplet formation (Velikkakath et al. 2012); mutations in WIPI4 have been shown to cause a neurodegenerative disease (Saitsu et al. 2013).
The elongation of the membrane that will become the autophagosome is regulated by two ubiquitination-like reactions. First, the ubiquitin-like molecule ATG12 is conjugated to ATG5 by ATG7, which acts as an E1-like activating enzyme, and ATG10, which has a role similar to an E2 ubiquitin-conjugating enzyme. The ATG5:ATG12 complex then interacts non-covalently with ATG16L1. This complex associates with the forming autophagosome but dissociates from completed autophagosomes (Geng & Klionski 2008). The second ubiquitin-like reaction involves the conjugation of ubiquitin-like molecules of the LC3 family (Weidberg et al. 2010). LC3 proteins are conjugated through their C-terminal glycine residues with PE by the E1-like ATG7 and E2-like ATG3. This allows LC3 proteins to associate with the autophagosome membrane.
The ATG12:ATG5:ATG16L1 complex (Mizushima et al., 2011) acts as an E3 like enzyme for the conjugation of LC3 family proteins (mammalian homologues of yeast Atg8) to phosphatidylethanolamine (PE) (Hanada et al. 2007, Fujita et al. 2008). LC3 PE can be deconjugated by the protease ATG4 (Li et al. 2011, 2012). ATG4 is also responsible for priming LC3 proteins by cleaving the C terminus to expose a glycine residue (Kirisako et al, 2000, Scherz Shouval et al. 2007). LC3 proteins remain associated with autophagosomes until they fuse with lysosomes. The LC3-like proteins inside the resulting autolysosomes are degraded, while those on the cytoplasmic surface are delipidated and recycled. ATG5:ATG12:ATG16L1-positive LC3-negative vesicles represent pre-autophagosomal structures (pre-phagophores and possibly early phagophores), ATG5:ATG12:ATG16L1-positive LC3-positive structures can be considered to be phagophores, and ATG5:ATG12:ATG16L1-negative LC3-positive vesicles can be regarded as mature autophagosomes (Tandia et al. 2011).
Phagophore expansion is probably mediated by membrane uptake from endomembranes as well as from semiautonomous organelles (Lamb et al. 2013, Shibutani & Yoshimori 2014).
The mechanisms involved in the closure of the phagophore membrane are poorly understood. As the phagophore is a double-membraned structure, its closure involves the fusion of a narrow opening, a process that is distinct from other membrane fusion events (Carlsson & Simonsen 2015). The topology of the phagophore is similar to that of cytokinesis, viral budding or multivesicular body (MVB) formation. These processes rely on the Endosomal Sorting Complex Required for Transport (ESCRT) (Rusten et al. 2012). ESCRT and associated proteins facilitate membrane budding away from the cytosol and subsequent cleavage of the bud neck (Hurley & Hanson 2010). Several studies have shown that depletion of ESCRT subunits or the regulatory ATPase Vps4 causes an accumulation of autophagosomes (Filimonenko et al. 2007, Rusten et al. 2007) but it is not clear whether ESCRTs are required for autophagosome closure or for autophagosome to endosome fusion. UVRAG is also involved in the maturation step, recruiting proteins that bring about membrane fusion such as the class C Vps proteins, which activate Rab7 thereby promoting fusion with late endosomes and lysosomes (Liang et al. 2008).
PMID: 17347651, 20588296, 19898463, 21177865, 22302004, 17589504, 10559924, 11038174, 16103228, 21997368, 18843052, 24201109, 16799551, 16179260, 17984323, 18388399, 21175768, 23295650, 22219374, 21801009, 19855179, 18725538, 19270696, 20505359, 18570871, 16940348, 18725534, 17891140, 16420522, 24954904, 23435086, 19325567, 24070468, 9461583, 17986448, 22193162, 23455425, 14723849, 17935992, 20418806, 20059746, 25568151, 20639694, 18552835, 22935804, 22025673, 20010695, 18586673, 11382761, 19270693, 25568150, 23863160, 24296784, 20921139, 18704115, 19347031, 18321988, 20959619

Parent pathway: Autophagy
Sub-pathways:
- Selective autophagy

Steps, following the curated links (steps without a link are placed after those that make their inputs), forming a cycle whose starting point here is arbitrary, 40 in all:

Step 1: p-AMPK:AMP phosphorylates Raptor in the MTORC1 complex
Equation: MTORC1:RHEB:GTP:p-S758-ULK1:ATG13:RB1CC1:ATG101 [lysosomal membrane] + 2 ATP [cytosol] -> 2 ADP [cytosol] + MTORC1 with p-S722,S792-RPTOR:RHEB:GTP:p-S758-ULK1:ATG13:RB1CC1:ATG101 [lysosomal membrane]
Catalysed by: p-AMPK heterotrimer:AMP [cytosol], AMP-activated protein kinase activity (EC 2.7.11.1)
When cellular energy is depleted, the active AMPK complex (bound to AMPK, AMPK alpha phosphorylated on Thr-172 or Thr-174) phosphorylates the mTORC1 component RPTOR (Raptor) on Ser-722 and Ser-792. These phosphorylations are required for inhibition of mTORC1 activity in response to energy stress (Gwinn et al. 2008), and are believed to promote the dissociation of mTORC1 from the ULK1 complex (Wong et al. 2013). This reduces mTORC1 phosphorylation of ULK1 Ser-758, which consequently is able to associate with, and be activated by, AMPK (Egan et al. 2011). This coordinated phosphorylation of ULK1 by mTORC1 and AMPK may provide a mechanism by which cells can properly respond to a wide range of stimuli.
Where:
  MTORC1:RHEB:GTP:p-S758-ULK1:ATG13:RB1CC1:ATG101 = complex of p-S758-ULK1:ATG13:RB1CC1:ATG101, MTORC1:Ragulator:Rag:GNP:RHEB:GTP
  p-S758-ULK1:ATG13:RB1CC1:ATG101 = complex of RB1CC1, ATG13, ATG101, p-S758-ULK1
  p-S758-ULK1: with O-phospho-L-serine at 758
  MTORC1:Ragulator:Rag:GNP:RHEB:GTP = complex of Ragulator:Rag:GNP heterodimers:mTORC1, RHEB:GTP
  Ragulator:Rag:GNP heterodimers:mTORC1 = complex of Ragulator:RagA,B:GTP:RagC,D:GDP:SLC38A9, MLST8:MTOR:RPTOR
  Ragulator:RagA,B:GTP:RagC,D:GDP:SLC38A9 = complex of SLC38A9, Ragulator:RagA,B:GTP:RagC,D:GDP
  Ragulator:RagA,B:GTP:RagC,D:GDP = complex of RagA,B:GTP:RagC,D:GDP, Ragulator
  RagA,B:GTP:RagC,D:GDP = complex of RRAGC,RRAGD:GDP, RRAGA, RRAGB:GTP
  RRAGC,RRAGD:GDP = any of RRAGC:GDP, RRAGD:GDP
  RRAGC:GDP = complex of RRAGC, GDP
  RRAGD:GDP = complex of RRAGD, GDP
  RRAGA, RRAGB:GTP = any of RRAGA:GTP, RRAGB:GTP
  RRAGA:GTP = complex of GTP, RRAGA
  RRAGB:GTP = complex of GTP, RRAGB
  Ragulator = complex of LAMTOR4, LAMTOR2, LAMTOR3, LAMTOR1, LAMTOR5
  MLST8:MTOR:RPTOR = complex of mTOR, RPTOR, mLst8
  RHEB:GTP = complex of GTP, Rheb
  MTORC1 with p-S722,S792-RPTOR:RHEB:GTP:p-S758-ULK1:ATG13:RB1CC1:ATG101 = complex of p-S758-ULK1:ATG13:RB1CC1:ATG101, MTORC1 with p-S722,S792-RPTOR:Ragulator:Rag:RHEB:GTP
  MTORC1 with p-S722,S792-RPTOR:Ragulator:Rag:RHEB:GTP = complex of mTORC1 with p-S722,S792-RPTOR:Ragulator:Rag:GNP, RHEB:GTP
  mTORC1 with p-S722,S792-RPTOR:Ragulator:Rag:GNP = complex of Ragulator:RagA,B:GTP:RagC,D:GDP:SLC38A9, MLST8:MTOR:p-S722,S792-RPTOR
  MLST8:MTOR:p-S722,S792-RPTOR = complex of mTOR, p-S722,S792-RPTOR, mLst8
  p-S722,S792-RPTOR: with O-phospho-L-serine at 722, O-phospho-L-serine at 792
  p-AMPK heterotrimer:AMP = complex of AMP, p-AMPK heterotrimer
  p-AMPK heterotrimer = complex of p-AMPK alpha, AMPK beta, AMPK gamma
  p-AMPK alpha = any of p-T172-PRKAA2, p-T183-PRKAA1
  p-T172-PRKAA2: with O-phospho-L-threonine at 172
  p-T183-PRKAA1: with O-phospho-L-threonine at 183
  AMPK beta = any of PRKAB1, PRKAB2
  AMPK gamma = any of PRKAG1, PRKAG2, PRKAG3
PMID: 18439900, 21460621, 23295650
Follows, from another pathway: Phosphorylated AMPK binds AMP (in Energy dependent regulation of mTOR by LKB1-AMPK)
Followed by: step 2

Step 2: MTORC1 dissociates from ULK complex
Equation: MTORC1 with p-S722,S792-RPTOR:RHEB:GTP:p-S758-ULK1:ATG13:RB1CC1:ATG101 [lysosomal membrane] -> p-S758-ULK1:ATG13:RB1CC1:ATG101 [cytosol] + MTORC1 with p-S722,S792-RPTOR:Ragulator:Rag:RHEB:GTP [lysosomal membrane]
When cellular energy is depleted mTORC1 dissociates from the ULK1 complex (Hosakawa et al. 2009, Lee et al. 2010, Wong et al. 2013). The phosphorylation of RPTOR (Raptor) by AMPK promotes the dissociation of mTORC1 from the ULK1 complex, which leads to a reduction in S758 phosphorylation on ULK1 (Shang et al. 2011). The S758-unphosphorylated ULK1 is able to associate with, and be activated by, AMPK (Egan et al. 2011).
PMID: 21383122, 21460621, 19211835, 23295650, 21072212
Followed by: step 3

Step 3: ULK1 is dephosphorylated
Equation: p-S758-ULK1:ATG13:RB1CC1:ATG101 -> ULK1:ATG13:RB1CC1:ATG101 + Pi
Location: cytosol
Under starvation conditions ULK1 undergoes dephosphorylation, particularly at serine-639 and serine-758 (Shang et al. 2011). The S757 unphosphorylated ULK1 is able to associate with, and be activated by, AMPK (Egan et al. 2011). The protein phosphatase(s) involved in ULK1 dephosphorylation are currently unknown (Wong et al. 2013).
Where:
  ULK1:ATG13:RB1CC1:ATG101 = complex of ULK1, RB1CC1, ATG13, ATG101
PMID: 21383122, 21460621, 23295650
Followed by: step 4, step 5

Step 4: p-AMPK:AMP binds the ULK complex
Equation: ULK1:ATG13:RB1CC1:ATG101 + p-AMPK heterotrimer:AMP -> p-AMPK heterotrimer:AMP:ULK1:ATG13:RB1CC1:ATG101
Location: cytosol
The heterotrimeric AMPK kinase complex, when bound to AMP, binds strongly to the ULK1 kinase complex. Rapamycin increases the co-immunoprecipitation of AMPK and ULK1, suggesting that mTORC1 activity may regulate their association. mTORC1 phosphorylates ULK1 on S758 and this phosphorylation disrupts the interaction between ULK1 and AMPK (Kim et al. 2011, Egan et al. 2011), suggesting that under nutrient-rich conditions, active mTORC1 phosphorylates ULK1 to disrupt ULK1-AMPK interaction, which keeps ULK1 inactive.
When cellular energy is depleted, AMPK is activated and inhibits mTORC1 via phosphorylation of TSC2 and raptor, thereby, reducing S758 phosphorylation on ULK1. The S758 unphosphorylated ULK1 is able to associate with, and be activated by, AMPK (Egan et al. 2011). This coordinated phosphorylation of ULK1 by mTORC1 and AMPK may provide a mechanism by which cells can properly respond to a wide range of stimuli.
ULK1 was identified as the mammalian homologue of yeast Atg1 (Kuroyanagi et al. 1998, Chan et al. 2007). It functions in a complex with ATG13 (KIAA0652) and RB1CC1 (FIP200), this considered to be the core ULK complex, which associates with ATG101 (Hosokawa et al. 2009, Jung et al. 2009, Ganley et al. 2009, Mercer et al. 2009). ATG13 binds ULK1 (and ULK2), mediating the interaction with RB1CC1. All four components of this complex are essential for autophagy induction and predominantly localized to the cytosol, associating with the isolation membrane upon autophagy induction (Mizushima 2011). RB1CC1 in this complex can interact with many other proteins including Pyk2, FAK, TSC1, p53, ASK1, and TRAF2 (Gan & Guan 2008).
Where:
  p-AMPK heterotrimer:AMP:ULK1:ATG13:RB1CC1:ATG101 = complex of ULK1:ATG13:RB1CC1:ATG101, p-AMPK heterotrimer:AMP
PMID: 18036779, 19287211, 21258367, 21460621, 17595159, 19225151, 19211835, 21205641, 9693035, 21801009, 19258318
Followed by: step 7, step 5

Step 5: Active MTORC1 binds the ULK1 complex
Equation: ULK1:ATG13:RB1CC1:ATG101 [cytosol] + MTORC1:Ragulator:Rag:GNP:RHEB:GTP [lysosomal membrane] -> MTORC1:RHEB:GTP:ULK1:ATG13:RB1CC1:ATG101 [lysosomal membrane]
Under nutrient-rich conditions, the mTORC1 complex associates with the ULK complex (Mizushima 2010). Binding is mediated by Raptor, a substrate recognition subunit of mTORC1, and the PS domain of ULK1 (Hosokawa et al. 2009).
Active mTORC1 phosphorylates ULK1 Ser-758, which disrupts the interaction between ULK1 and AMPK, thereby maintaining ULK1 in an inactive state (Jung et al. 2009, Kim et al. 2011, Egan et al. 2011).
When cellular energy is depleted, AMPK is activated. It inhibits mTORC1 kinase activity via phosphorylation of both TSC2 and raptor (Gwinn et al. 2008). Inhibition of mTORC1 reduces S758 phosphorylation on ULK1 (Shang et al. 2011). The S758-unphosphorylated ULK1 is able to associate with, and be activated by, AMPK.
Where:
  MTORC1:RHEB:GTP:ULK1:ATG13:RB1CC1:ATG101 = complex of ULK1:ATG13:RB1CC1:ATG101, MTORC1:Ragulator:Rag:GNP:RHEB:GTP
PMID: 21383122, 18439900, 21258367, 21460621, 20056399, 19225151, 19211835
Followed by: step 6

Step 6: Active MTORC1 phosphorylates ULK1
Equation: MTORC1:RHEB:GTP:ULK1:ATG13:RB1CC1:ATG101 [lysosomal membrane] + ATP [cytosol] -> ADP [cytosol] + MTORC1:RHEB:GTP:p-S758-ULK1:ATG13:RB1CC1:ATG101 [lysosomal membrane]
Catalysed by: MTORC1:RHEB:GTP:ULK1:ATG13:RB1CC1:ATG101 [lysosomal membrane], protein serine/threonine kinase activity (active unit: mTOR) (EC 2.7.11.-)
Under nutrient-rich conditions, mTORC1 phosphorylates ULK1 on S758 (Kim et al. 2011, Egan et al. 2011). ULK1 phosphorylation correlates with autophagy inhibition and reduced ULK1 kinase activity (Jung et al. 2009, Ganley et al. 2009, Hosakawa et al. 2009). RB1CC1 (FIP200) is probably phosphorylated (Mizushima 2010). ULK1 phosphorylation on S758 disrupts interaction between ULK1 and AMPK, thereby preventing AMPK from phosphorylating ULK1 at activating sites (Jung et al. 2009, Kim et al. 2011, Egan et al. 2011). If phosphorylation of ULK1 complex components suppresses autophagy, activation might be expected to involve more than suppression of kinases such as mTORC1. The phosphatase inhibitor okadaic acid inhibits autophagy (Blankson et al. 1995) but the protein phosphatase(s) involved in ULK1 dephosphorylation are currently unknown (Wong et al. 2013).
PMID: 21258367, 7540986, 21460621, 19225151, 20056399, 19211835, 23295650, 19258318
Followed by: step 1

Step 7: AMPK (complex) phosphorylates ULK1 (complex)
Equation: 5 ATP + p-AMPK heterotrimer:AMP:ULK1:ATG13:RB1CC1:ATG101 -> p-AMPK heterotrimer:AMP:p-S317,467,556,638,T575-ULK1:ATG13:RB1CC1:ATG101 + 5 ADP
Location: cytosol
Catalysed by: p-AMPK heterotrimer:AMP:ULK1:ATG13:RB1CC1:ATG101, protein serine/threonine kinase activity (active unit: p-AMPK heterotrimer:AMP) (EC 2.7.11.-)
In mammals, the ULK complex and the class III PI3 Kinase containing Beclin-1 complex jointly produce the phagophore membrane, the initial phase of autophagosome formation (Karanosis et al. 2013). It is not fully understood how ULK1 is modulated in response to environmental cues. Phosphorylation plays an essential role (Dunlop & Tee 2013), but it is not clear how phosphorylation of ULK1 (or ATG13) leads to regulation (Ravikumar et al. 2010). Nor is it clear what ULK1 kinase activity achieves, it is not required for formation of the core complex but may be important for the recruitment of other proteins or have a direct role in subsequent autophagosome formation. Exactly how the ULK1 complex transduces upstream signals to the downstream central autophagy pathway is unclear (Wong et al. 2013).
At least 30 phosphorylation sites have been identified on ULK1, although the majority of the responsible kinases and the functions of these phosphorylation events remain to be identified (Dorsey et al. 2009, Mack et al. 2012). During glucose starvation, several sites in human ULK1 (Ser-317 - Kim et al. 2011, S467, S556, T575, and S638 - Egan et al. 2011) are reported to be phosphorylated by AMPK and required for efficient autophagy (Kim et al. 2011, Egan et al. 2011). These five phosphorylations are annotated here.
ULK1 phosphorylation activates its kinase activity and leads to the inhibition of mTORC1, via phosphorylation of TSC2 and raptor (Kim et al. 2011). Two AMPK phosphorylation sites in ULK1 (S556 and T575) also appear to be 14-3-3 binding sites.
Where:
  p-AMPK heterotrimer:AMP:p-S317,467,556,638,T575-ULK1:ATG13:RB1CC1:ATG101 = complex of p-AMPK heterotrimer:AMP, p-S317,467,556,638,T575-ULK1:ATG13:RB1CC1:ATG101
  p-S317,467,556,638,T575-ULK1:ATG13:RB1CC1:ATG101 = complex of RB1CC1, ATG13, ATG101, p-S317,467,556,638,T575-ULK1
  p-S317,467,556,638,T575-ULK1: with O-phospho-L-serine at 317, O-phospho-L-serine at 467, O-phospho-L-serine at 556, O-phospho-L-threonine at 575, O-phospho-L-serine at 638
PMID: 22932492, 21258367, 24013547, 20811354, 23295650, 20959619, 19807128, 21205641, 23863160
Followed by: step 8

Step 8: Thr-180 of ULK1 is phosphorylated
Equation: p-AMPK heterotrimer:AMP:p-S317,467,556,638,T575-ULK1:ATG13:RB1CC1:ATG101 + ATP -> p-AMPK heterotrimer:AMP:p-T180,S317,467,556,638,T575-ULK1:ATG13:RB1CC1:ATG101 + ADP
Location: cytosol
Catalysed by: p-AMPK heterotrimer:AMP:p-S317,467,556,638,T575-ULK1:ATG13:RB1CC1:ATG101, protein serine/threonine kinase activity (EC 2.7.11.-)
ULK1 phosphorylation activates its kinase activity and leads to the inhibition of mTORC1, via phosphorylation of TSC2 and raptor (Kim et al. 2011). Thr-180 in the activation loop of the catalytic centre of ULK1 is required for ULK1 kinase activity. This is suggested to be an autophosphorylation site, though the existence of an upstream kinase was not ruled out (Bach et al. 2011). A homologous site in yeast Atg1 is similarly required for kinase activity and suggested to be autophosphorylated (Yeh et al. 2010). Ser-1047 at the extreme C-terminal end of mouse ULK1 was proposed to be the main Ulk1 autophosphorylation site (Dorsey et al. 2009); the equivalent residue in human ULK1 is Thr-1046. ULK1-mediated phosphorylations of ATG13, FIP200, and ULK1 itself triggers autophagy (Mizushima et al. 2011).
Where:
  p-AMPK heterotrimer:AMP:p-T180,S317,467,556,638,T575-ULK1:ATG13:RB1CC1:ATG101 = complex of p-T180,S317,467,556,638,T575-ULK1:ATG13:RB1CC1:ATG101, p-AMPK heterotrimer:AMP
  p-T180,S317,467,556,638,T575-ULK1:ATG13:RB1CC1:ATG101 = complex of RB1CC1, ATG13, p-T180,S317,S467,S556,S638,T575-ULK1, ATG101
  p-T180,S317,S467,S556,S638,T575-ULK1: with O-phospho-L-threonine at 180, O-phospho-L-serine at 317, O-phospho-L-serine at 467, O-phospho-L-serine at 556, O-phospho-L-threonine at 575, O-phospho-L-serine at 638
PMID: 21258367, 21819378, 19807128, 21801009, 20439775
Followed by: step 9
Leads on, in another pathway, to: p-ULK1 phosphorylates DENND3 (in RAB GEFs exchange GTP for GDP on RABs)

Step 9: ULK1 phosphorylates ATG13 and RB1CC1
Equation: p-AMPK heterotrimer:AMP:p-T180,S317,467,556,638,T575-ULK1:ATG13:RB1CC1:ATG101 + 2 ATP -> 2 ADP + p-AMPK heterotrimer:AMP:p-T180,S317,467,556,638,T575-ULK1:p-ATG13:p-RB1CC1:ATG101
Location: cytosol
Catalysed by: p-AMPK heterotrimer:AMP:p-T180,S317,467,556,638,T575-ULK1:ATG13:RB1CC1:ATG101, protein serine/threonine kinase activity (active unit: p-T180,S317,S467,S556,S638,T575-ULK1) (EC 2.7.11.-)
ULK1 (and ULK2) can phosphorylate both ATG13 and RB1CC1 (Hosakawa et al. 2009, Jung et al. 2009). Similarly Drosophila Atg1, the orthologue of ULK1, phosphorylates Drosophila Atg13 (Chang & Neufeld 2009). This phosphorylation is believed to be activating, opposing the inactivating phosphorylation of ATG13 by mTORC1 (Kamada et al. 2000, Hosakawa et al. 2009,Chang & Neufeld 2009, Jung et al. 2009) under conditions of nutrient sufficiency.
Where:
  p-AMPK heterotrimer:AMP:p-T180,S317,467,556,638,T575-ULK1:p-ATG13:p-RB1CC1:ATG101 = complex of p-AMPK heterotrimer:AMP, p-T180,S317,467,556,638,T575-ULK1:p-ATG13:p-RB1CC1:ATG101
  p-T180,S317,467,556,638,T575-ULK1:p-ATG13:p-RB1CC1:ATG101 = complex of p-ATG13, p-T180,S317,S467,S556,S638,T575-ULK1, p-RB1CC1, ATG101
  p-ATG13: with phosphorylated residue
  p-RB1CC1: with phosphorylated residue
PMID: 10995454, 19225150, 19225151, 19211835
Followed by: step 10

Step 10: ULK complex translocates to the ER
Equation: p-AMPK heterotrimer:AMP:p-T180,S317,467,556,638,T575-ULK1:p-ATG13:p-RB1CC1:ATG101 [cytosol] -> p-AMPK heterotrimer:AMP:p-T180,S317,467,556,638,T575-ULK1:ATG13:RB1CC1:ATG101 [endoplasmic reticulum membrane]
The ULK complex is recruited to the membrane site of phagophore nucleation, which is likely to be a pre-existing ER structure containing the multi-membrane spanning protein vacuole membrane protein 1 (VMP1) (Wirth et al. 2013, Koyama-Honda et al. 2013). This may be mediated by the C-terminal early autophagy targeting/tethering (EAT) domain of ULK1, which appears to be essential for recruitment to the site of phagophore nucleation (Chan et al. 2009, Ragusa et al. 2012). The N-terminus of the ATG13 component of the ULK complex may also contribute to membrane association as it can interact with acidic phospholipids and is required for the translocation of ATG13 to omegasomes (Karanasios et al. 2013).
PMID: 23727157, 23884233, 24013547, 18936157, 23219485
Followed by: step 16, step 11

Step 11: ULK1 phosphorylates AMBRA1:BECN1 complex
Equation: AMBRA1:DYNLL1,DYNLL2:BECN1 complex + ATP -> BECN1 complex:p-AMBRA1:DYNLL1,DYNLL2 + ADP
Location: cytosol
Catalysed by: p-AMPK heterotrimer:AMP:p-T180,S317,467,556,638,T575-ULK1:ATG13:RB1CC1:ATG101 [endoplasmic reticulum membrane], protein serine/threonine kinase activity (EC 2.7.11.-)
Upon autophagy induction, ULK1 phosphorylates AMBRA1, which leads to the release of the Beclin-1 complex from the dynein motor complex (Di Bartolomeo et al. 2010).
Where:
  AMBRA1:DYNLL1,DYNLL2:BECN1 complex = complex of BECN1 complex, AMBRA1:DYNLL1,DYNLL2
  BECN1 complex = complex of PIK3C3, BECN1, PIK3R4, ATG14
  AMBRA1:DYNLL1,DYNLL2 = complex of DLCs, AMBRA1
  DLCs = any of DYNLL1, DYNLL2
  BECN1 complex:p-AMBRA1:DYNLL1,DYNLL2 = complex of BECN1 complex, p-AMBRA1:DYNLL1,DYNLL2
  p-AMBRA1:DYNLL1,DYNLL2 = complex of DLCs, p-AMBRA1
  p-AMBRA1: with phosphorylated residue
PMID: 20921139
Followed by: step 12

Step 12: BECN1 complex, p-AMBRA1 dissociate from DYNLL1,DYNLL2
Equation: BECN1 complex:p-AMBRA1:DYNLL1,DYNLL2 -> BECN1 complex + DLCs + p-AMBRA1
Location: cytosol
Phosphorylation of AMBRA1 by ULK1 leads to the release of the Beclin-1 complex from the dynein motor complex, allowing it to relocalize and initiate autophagosome nucleation (Di Bartolomeo et al. 2010).
PMID: 20921139
Followed by: step 15, step 14, step 13

Step 13: AMBRA1 binds DYNLL1,DYNLL2
Equation: DLCs + AMBRA1 -> AMBRA1:DYNLL1,DYNLL2
Location: cytosol
Activating molecule in BECN1-regulated autophagy protein 1 (AMBRA1) is anchored to microtubules through an interaction with dynein light chains 1 and 2, components of the dynein motor complex (Di Bartolomeo et al. 2010, Fimia et al. 2011).
PMID: 20921139, 21079415
Followed by: step 14

Step 14: AMBRA1:DYNLL1,DYNLL2 binds BECN1 complex
Equation: BECN1 complex + AMBRA1:DYNLL1,DYNLL2 -> AMBRA1:DYNLL1,DYNLL2:BECN1 complex
Location: cytosol
AMBRA1 (activating molecule in Beclin 1-related autophagy 1) is a mammalian scaffold protein that interacts with BECN1 (Beclin-1) in the Beclin-1 complex, which consists of BECN1, PIK3C3 (VPS34), PIK3R4 (VPS15) and ATG14. AMBRA1 promotes the interaction of BECN1 with PIK3C3 (Fimia et al. 2007). AMBRA1 can simultaneously bind dynein and the Beclin-1 complex. This anchors Beclin-1 complexes to the cytoplasmic microtubule network (Di Bartolomeo et al. 2010, Fimia et al. 2011). Downregulation of AMBRA1 increased staurosporine- or etoposide-induced apoptosis (Gu et al. 2014).
PMID: 20921139, 21079415, 24587252, 17589504
Followed by: step 11

Step 15: Beclin-1 complex translocates to the ER
Equation: BECN1 complex [cytosol] -> ATG14:PIK3C3:PIK3R4:BECN1 [endoplasmic reticulum membrane]
The Beclin-1 complex (ATG14:PIK3C3:PIK3R4:BECN1) associates with the endoplasmic reticulum (ER). The ATG14 component of the complex contains an ER-binding motif in its N-terminal domain, which appears to be essential for its function in autophagy and for the recruitment of the other Beclin-1 complex subunits to the site of phagophore formation (Matsunaga et al. 2010). N-terminal myristoylation of the PIK3R4 (p150) component may also anchor the Beclin-1 complex to the membrane (Panaretou et al. 1997, Wirth et al. 2013).
Where:
  ATG14:PIK3C3:PIK3R4:BECN1 = complex of PIK3C3, BECN1, PIK3R4, ATG14
PMID: 20713597, 23727157, 8999962
Followed by: step 16

Step 16: ULK1 phosphorylates Beclin-1
Equation: ATP [cytosol] + ATG14:PIK3C3:PIK3R4:BECN1 [endoplasmic reticulum membrane] -> ADP [cytosol] + ATG14:PIK3C3:PIK3R4:p-S15-BECN1 [endoplasmic reticulum membrane]
Catalysed by: p-AMPK heterotrimer:AMP:p-T180,S317,467,556,638,T575-ULK1:ATG13:RB1CC1:ATG101 [endoplasmic reticulum membrane], protein serine/threonine kinase activity (EC 2.7.11.-)
Following amino-acid starvation or mTOR inhibition, activated ULK1 phosphorylates BECN1 (Beclin-1) on Ser-15, thereby enhancing the activity of PIK3C3 (Vps34) in the Beclin-1 complex. This phosphorylation is required for full autophagic induction in mammals (Russell et al. 2013).
Where:
  ATG14:PIK3C3:PIK3R4:p-S15-BECN1 = complex of p-S15-BECN1, PIK3C3, PIK3R4, ATG14
  p-S15-BECN1: with O-phospho-L-serine at 15
PMID: 23685627
Followed by: step 17, step 18

Step 17: The phagophore extends from the PIP3-enriched structure
Equation: ATG14:PIK3C3:PIK3R4:p-S15-BECN1 [endoplasmic reticulum membrane] -> ATG14:PIK3C3:PIK3R4:p-S15-BECN1 [phagophore assembly site membrane]
Activators (+): ATG9A,(ATG9B) [phagophore assembly site membrane]
The first crucial event in autophagy is the induction or nucleation of the membrane that will become an autophagosome. This is also the least well understood step (Tooze & Yoshimuri 2010). Following PI3P enrichment of the membrane, the associated membrane is distinct from its precursor and considered to be a new cellular structure, called a phagophore or an isolation membrane. Though the origins of this membrane are not unequivocally established, recent studies using mammalian cells indicate a strong relationship between autophagosome formation sites and the ER. The PI3P binding protein DFCP1 is localized to the ER. In starved cells it forms dot-like structures on the ER. LC3-positive membranes were observed to emerge from these structures, and named omegasomes as they resembled the Greek letter omega (Axe et al. 2008). 3D tomographic imaging of isolation membranes have shown cup-shaped isolation membranes sandwiched between two sheets of ER, connected by a narrow membrane tube (Hayashi-Nishino et al. 2009, Yla-Anttila et al. 2009) suggesting that isolation membrane formation and elongation may be guided by the adjacent ER sheets (Shibutani & Yoshimuri 2014).
ATG9 is a multi transmembrane spanning protein that may directly or indirectly participate in the formation of phagophore curvature, for example, by wedging of the membrane. It is also possible that ATG9 could function as a lipid transfer protein (Carlsson & Simonsen 2015). In nutrient rich conditions ATG9 localizes to the trans Golgi network and endosomes. Under starvation conditions it localizes to autophagosomes, in a process dependent on ULK1 (Young et al. 2006, Orsi et al. 2012). In yeast, the induction of autophagy leads to Atg9 rich Golgi derived vesicles 30 60nm in diameter (Mari et al. 2010, Yamamoto et al. 2012). These vesicles accumulate at the PAS in an Atg1 dependent manner, where Atg1 mediated phosphorylation of Atg9 facilitates the recruitment of Atg8 and Atg18 and subsequent phagophore expansion (Papinski et al. 2014). Vesicular or tubular trafficking from recycling endosomes might is thought to feed ATG9 and ATG16L1 positive membrane onto the growing phagophore in a process that appears to be regulated by the PX BAR protein SNX18 and by the RAB11 effector protein TBC1D14 in an opposite manner (Knævelsrud et al. 2013, Longatti et al. 2012, Puri et al. 2013).
Where:
  ATG9A,(ATG9B) = any of ATG9A, ATG9B
PMID: 20855505, 19898463, 22826123, 22456507, 16940348, 24296784, 24034251, 23878278, 22613832, 20811355, 25568151, 19855179, 18725538
Followed by: step 22

Step 18: Beclin-1 complex phosphorylates PtdIns
Equation: PI [endoplasmic reticulum membrane] + ATP [cytosol] -> ADP [cytosol] + PI3P [endoplasmic reticulum membrane]
Catalysed by: ATG14:PIK3C3:PIK3R4:p-S15-BECN1 [endoplasmic reticulum membrane], 1-phosphatidylinositol-3-kinase activity (active unit: PIK3C3) (EC 2.7.1.137)
The Beclin-1 complex (ATG14:PIK3C3:PIK3R4:BECN1) is essential for autophagosome formation (Matsunaga et al. 2009, 2010). PIK3C3 (VPS34), the catalytic component of this complex, is a class III phosphatidylinositol 3-kinase that phosphorylates phosphatidylinositol (PI) producing phosphatidylinositol 3-phosphate (PI3P). PIK3C3 is essential for the early stages of autophagy and colocalizes strongly with early autophagosome markers (Axe et al. 2008). The role of PI3P in autophagosome formation is to recruit WIPI2b (Dooley et al. 2014) a member of the WIPI family (Proikas-Cezanne et al. 2004, 2015, Polson et al. 2010).
Where:
  PI = 1-phosphatidyl-1D-myo-inositol(1-)
  PI3P = phosphatidylinositol 3-phosphate
PMID: 20713597, 7628435, 15602573, 24954904, 19270696, 25568150, 18725538, 20505359

Step 19: MTMR14, MTMR3 dephosphorylate PI3P
Equation: PI3P -> PI
Location: endoplasmic reticulum membrane
Catalysed by: MTMR3,MTMR14 [cytosol], protein serine/threonine phosphatase activity (EC 3.1.3.16)
MTMR14 (Jumpy) and MTMR3 are PI3P phosphatases that negatively regulate autophagosome formation by dephosphorylating PI3P on phagophores and autophagosomes (Vergne et al. 2009, Taguchi-Atarashi et al. 2010, Vergne & Deretic 2010).
Where:
  MTMR3,MTMR14 = any of MTMR14, MTMR3
PMID: 20059746, 20188094, 19590496

Step 20: WIPIs bind PI3P
Equation: WIPI1,WIPI2,(WDR45,WDR45B) [cytosol] + PI3P [phagophore assembly site membrane] -> WIPI1,WIPI2,(WDR45,WDR45B):PI3P [phagophore assembly site membrane]
WD repeat domain phospoinositide-interacting protein 2 (WIPI2) was identified as the mammalian homologue of yeast Atg18 (Polson et al. 2010). Like the other WIPI proteins, it binds PI(3,5)P2 and is recruited to autophagosomal membranes, especially upon autophagy induction (Proikas-Cezanne et al. 2015). WIPI1, WIPI2 and WIPI4 all localize to the initiating autophagosome during autophagy (Proikas-Cezanne et al. 2007, Obara et al. 2008, Polson et al. 2010). WIPI2 has been found to specifically bind to ATG16L1, thereby recruiting the ATG12:ATG5:ATG16L1 complex that is required for LC3 lipidation (Dooley et al. 2014).
Where:
  WIPI1,WIPI2,(WDR45,WDR45B) = any of WIPI1, WIPI2, WDR45, WDR45B
  WIPI1,WIPI2,(WDR45,WDR45B):PI3P = complex of WIPI1,WIPI2,(WDR45,WDR45B), PI3P
PMID: 17618624, 18586673, 24954904, 25568150, 20505359

Step 21: LC3 is cleaved by ATG4
Equation: LC3 family precursors -> LC3 family
Location: cytosol
Catalysed by: ATG4, cysteine-type endopeptidase activity (EC 3.4.22.-)
LC3 family proteins are processed by members of the ATG4 family, which remove a C-terminal residue to create an exposed C-terminal glycine (Kirisako et al. 2000, Tanida et al. 2004, Kabeya et al. 2004, Li et al. 2011). Processed LC3 proteins are sometimes referred to as LC3-I.
Where:
  LC3 family precursors = any of MAP1LC3A(1-121), MAP1LC3B(2-121), MAP1LC3C(1-147), GABARAP(1-117), GABARAPL1(1-117), GABARAPL2(1-117), GABARAPL3(1-117)
  LC3 family = any of MAP1LC3A, MAP1LC3B, MAP1LC3C, GABARAP, GABARAPL1, GABARAPL2, GABARAPL3
  ATG4 = any of ATG4B, ATG4A, ATG4C, ATG4D
PMID: 15187094, 15169837, 21177865, 11038174
Followed by: step 28

Step 22: WIPI2 binds ATG12:ATG5:ATG16L
Equation: ATG16L1 complex [cytosol] + WIPI2:PI(3,5)P2 [phagophore assembly site membrane] -> ATG16L1 complex:WIPI2:PI(3,5)P2 [phagophore assembly site membrane]
WIPI2 can bind ATG16L in the ATG12:ATG5:ATG16L complex (Dooley et al. 2014). Subsequently, LC3 is conjugated to PE. Other uncharacterised mechanisms are believed to lead to the recruitment of the ATG16L1 complex at the point of autophagosome nucleation (Fujita et al. 2008, Carlsson & Simonsen 2015).
Where:
  ATG16L1 complex = complex of 4 GlyK130-ATG5:ATG12, 4 ATG16L1
  GlyK130-ATG5:ATG12 = complex of ATG12, GlyK130-ATG5
  GlyK130-ATG5: with N6-glycyl-L-lysine at 130
  WIPI2:PI(3,5)P2 = complex of PI(3,5)P2, WIPI2
  PI(3,5)P2 = 1-phosphatidyl-1D-myo-inositol 3,5-bisphosphate(5-)
  ATG16L1 complex:WIPI2:PI(3,5)P2 = complex of ATG16L1 complex, WIPI2:PI(3,5)P2
PMID: 18321988, 24954904, 25568151
Followed by: step 23

Step 23: ATG16L1 complex transfers LC3 from ATG3 to PE
Equation: CysO264-ATG3-LC3 [cytosol] + PE [phagophore assembly site membrane] -> ATG3 [cytosol] + LC3:PE [phagophore assembly site membrane]
Catalysed by: ATG16L1 complex:WIPI2:PI(3,5)P2 [phagophore assembly site membrane], ubiquitin-like protein transferase activity (active unit: ATG16L1)
The ATG16L1 complex (consisting of ATG12, ATG5 and ATG16L1) functions as an E3-like ligase, mediating the transfer of LC3 ubiquitin-like proteins from the E2-like enzyme ATG3 to phosphatidylethanolamine (PE) in the expanding membrane (Tanida et al. 2002, Hanada et al. 2007, Fujita et al. 2008, Sakoh-Nakatogawa et al. 2013). In this final step of LC3 lipidation, the C-terminal glycine of the LC3 protein is conjugated to PE through an amide bond (Ichimura et al. 2000). This results in the lipidation of LC3 proteins at the curved membrane forming the autophagosome (Carlsson & Simonsen 2015). The resulting lipid-conjugated LC3 proteins are sometimes referred to as LC3-II. In yeast the LC3 family is represented by one protein, Atg8, which has a C-terminal ubiquitin-like domain that is preceded by a short N-terminal extension. The human LC3 family has six members (Slobodkin & Elazar 2013). The microtubule-associated protein-1 light chain proteins MAP1LC3A, MAP1LC3B and MAP1LC3C typically have their names shortened respectively to LC3A, LC3B and LC3C. The remaining family members are the gamma-aminobutyric acid (GABA)-receptor-associated proteins GABARAP, GABARAPL1 and GABARAPL2. The biological relevance of this expansion of Atg8 proteins in higher eukaryotes is largely unknown (Slobodkin & Elazar 2013, Wild et al. 2014).
ATG3 has a membrane-curvature-sensing domain that may allow it to detect lipid-packing defects at the rim of the growing phagophore (Nath et al. 2014). This function would localize the lipidation reaction of LC3 or GABARAP to the highly-curved surface at the edge of the growing phagophore (Carlsson & Simonsen 2015).
Lipidation of LC3 proteins enables them to associate with the autophagosomal membrane as it expands (Weidberg et al. 2010, 2011, Mizushima et al. 2011, Lamb et al. 2013). ATG proteins dissociate from the isolation membrane before it closes to create an autophagosome, while LC3 proteins remain attached on what becomes the inner autophagosome membrane surface (Klionsky 2005). LC3 proteins are thought to play a role in the expansion and closure of the isolation membrane (Geng & Klionsky 2008, Fujita et al. 2008, Weidberg et al. 2010, 2011).
Where:
  CysO264-ATG3-LC3 = any of CysO264-ATG3-MAP1LC3A, CysO264-ATG3-MAP1LC3B, CysO264-ATG3-MAP1LC3C, CysO264-ATG3-GABARAP, CysO264-ATG3-GABARAPL1, CysO264-ATG3-GABARAPL2, CysO264-ATG3-GABARAPL3
  CysO264-ATG3-MAP1LC3A: with S-(glycyl)-L-cysteine (Cys-Gly) at 264
  CysO264-ATG3-MAP1LC3B: with S-(glycyl)-L-cysteine (Cys-Gly) at 264
  CysO264-ATG3-MAP1LC3C: with S-(glycyl)-L-cysteine (Cys-Gly) at 264
  CysO264-ATG3-GABARAP: with S-(glycyl)-L-cysteine (Cys-Gly) at 264
  CysO264-ATG3-GABARAPL1: with S-(glycyl)-L-cysteine (Cys-Gly) at 264
  CysO264-ATG3-GABARAPL2: with S-(glycyl)-L-cysteine (Cys-Gly) at 264
  CysO264-ATG3-GABARAPL3: with S-(glycyl)-L-cysteine (Cys-Gly) at 264
  PE = phosphatidylethanolamine zwitterion
  LC3:PE = complex of LC3 family, PE
PMID: 17986448, 24345374, 23503366, 24070471, 24747438, 21497758, 20418806, 24201109, 18704115, 11100732, 18321988, 25568151, 21801009, 15615779, 11825910
Followed by: step 38, step 25, step 24
Leads on, in another pathway, to: Enhanced autophagosome formation (in Translation of Replicase and Assembly of the Replication Transcription Complex)

Step 24: LC3 de-lipidation by ATG4
Equation: LC3:PE [phagophore assembly site membrane] -> LC3 family [cytosol] + PE [phagophore assembly site membrane]
Catalysed by: ATG4 [cytosol], cysteine-type endopeptidase activity (EC 3.4.22.-)
LC3:PE can be cleaved by ATG4 to release free LC3 (Kirisako et al. 2000, Kabeya et al. 2004, Kumanomidou et al. 2006, Satoo et al. 2009). ATG4 activity can be regulated by reactive oxygen species (ROS) (Scherz-Shouval et al. 2007) possibily to control release of LC3 from closed autophagosomes.
PMID: 16325851, 17347651, 15169837, 19322194, 11038174
Followed by: step 28

Step 25: LC3:ATG7 dimer binds ATG3
Equation: CysO572-ATG7-LC3:ATG7 + ATG3 -> CysO572-ATG7-LC3:ATG7:ATG3
Location: cytosol
The ATG7 dimer with bound LC3 binds ATG3. Deletion mutagenesis, biochemical data and modeling suggest that recruitment of ATG3 to the ATG7 N-terminal FAP domain results in presentation of the ATG3 active site to the LC3-ATG7 thioester linkage from the opposing monomer in the ATG7 dimer (Tanida et al. 2012, Klionsky & Schulman 2014). The activated LC3 protein is transferred to the E2-like enzyme ATG3 through a thioester bond (Ichimura et al. 2000).
Where:
  CysO572-ATG7-LC3:ATG7 = complex of CysO572-ATG7-LC3, ATG7
  CysO572-ATG7-LC3 = any of CysO572-ATG7-MAP1LC3A, CysO572-ATG7-MAP1LC3B, CysO572-ATG7-MAP1LC3C, CysO572-ATG7-GARABAP, CysO572-ATG7-GARABAPL1, CysO572-ATG7-GARABAPL2, CysO572-ATG7-GARABAPL3
  CysO572-ATG7-MAP1LC3A: with S-(glycyl)-L-cysteine (Cys-Gly) at 572
  CysO572-ATG7-MAP1LC3B: with S-(glycyl)-L-cysteine (Cys-Gly) at 572
  CysO572-ATG7-MAP1LC3C: with S-(glycyl)-L-cysteine (Cys-Gly) at 572
  CysO572-ATG7-GARABAP: with S-(glycyl)-L-cysteine (Cys-Gly) at 572
  CysO572-ATG7-GARABAPL1: with S-(glycyl)-L-cysteine (Cys-Gly) at 572
  CysO572-ATG7-GARABAPL2: with S-(glycyl)-L-cysteine (Cys-Gly) at 572
  CysO572-ATG7-GARABAPL3: with S-(glycyl)-L-cysteine (Cys-Gly) at 572
  CysO572-ATG7-LC3:ATG7:ATG3 = complex of ATG3, CysO572-ATG7-LC3, ATG7
PMID: 11100732, 22170151, 24699082
Followed by: step 26

Step 26: ATG3 transfers LC3 from ATG7 to ATG3
Equation: CysO572-ATG7-LC3:ATG7:ATG3 -> CysO264-ATG3-LC3:ATG7 dimer
Location: cytosol
Catalysed by: CysO572-ATG7-LC3:ATG7:ATG3, Atg8-family ligase activity
The activated LC3 protein is transferred to Cys-263 of ATG3 through a thioester bond (Ichimura et al. 2000, Tanida et al. 2002). Deletion mutagenesis, biochemical data and modeling suggest that recruitment of ATG3 to the ATG7 N-terminal FAP domain results in presentation of the ATG3 active site to the LC3-ATG7 thioester linkage from the opposing monomer in the ATG7 dimer (Tanida et al. 2012, Klionsky & Schulman 2014).
Where:
  CysO264-ATG3-LC3:ATG7 dimer = complex of ATG7 dimer, CysO264-ATG3-LC3
  ATG7 dimer = complex of 2 ATG7
PMID: 24747438, 11100732, 22170151, 24699082, 11825910
Followed by: step 27

Step 27: ATG7:ATG3:LC3 dissociates
Equation: CysO264-ATG3-LC3:ATG7 dimer -> ATG7 dimer + CysO264-ATG3-LC3
Location: cytosol
ATG7 dissociates from the ATG3-LC3 conjugate (Tanida et al. 2012, Klionsky & Schulman 2014).
PMID: 24747438, 22170151, 24699082, 11825910
Followed by: step 29, step 28, step 23

Step 28: LC3 binds ATG7 dimer
Equation: ATG7 dimer + LC3 family -> CysO572-ATG7-LC3:ATG7
Location: cytosol
The exposed LC3 protein C-terminal glycine forms a thioester bond with Cys-572 of ATG7, the same residue that participates in Atg12-Atg5 conjugation (Ichimura et al. 2000, Tanida et al. 2001, 2012).
PMID: 11096062, 11100732, 22170151
Followed by: step 25

Step 29: ATG12 binds ATG7 dimer
Equation: ATG7 dimer + ATG12 -> ATG12:ATG7 dimer
Location: cytosol
ATG7 acts as an E1-like enzyme for ATG12. It binds to and activates ATG12, allow its transfer to the E2-like ATG10.
The amino-acid sequence of ATG12 ends with a glycine residue and does not require protease activation. ATG12 is activated by forming a thioester bond between its C-terminal Gly-140 and Cys-572 of ATG7 (Tanida et al. 1999, 2001). ATG7 has been shown to function in the form of a homodimer (Komatsu et al. 2001).
Where:
  ATG12:ATG7 dimer = complex of ATG7 dimer, ATG12
PMID: 11096062, 11139573, 10233150
Followed by: step 30

Step 30: ATG12 forms a thioester bond with ATG7 dimer
Equation: ATG12:ATG7 dimer -> ATG12:ATG7:CysO572-ATG7
Location: cytosol
The amino-acid sequence of ATG12 ends with a glycine residue that does not require protease activation. ATG12 is activated by the formation of a thioester bond between the ATG12 C-terminal Gly-140 and Cys-572 of ATG7, which is functionally analogous to E1 enzymes in ubiquitination (Tanida et al. 1999, 2001). ATG7 has been shown to function in the form of a homodimer (Komatsu et al. 2001).
Where:
  ATG12:ATG7:CysO572-ATG7 = complex of ATG12, CysO572-ATG7:ATG7
  CysO572-ATG7:ATG7 = complex of ATG7, CysO572-ATG7
  CysO572-ATG7: with S-(glycyl)-L-cysteine (Cys-Gly) at 572
PMID: 11096062, 11139573, 10233150
Followed by: step 31

Step 31: ATG12:ATG7:CysO572-ATG7 binds ATG10
Equation: ATG10 + ATG12:ATG7:CysO572-ATG7 -> ATG12:ATG7:CysO572-ATG7:ATG10
Location: cytosol
The N-terminal domain of ATG7 recruits the E2-like protein ATG10 (Kaiser et al. 2012, Yamaguchi et al. 2012). Biochemical data and modeling suggest that recruitment of ATG10 to the ATG7 N-terminal domain results in presentation of the ATG10 active site to the ATG7-ATG12 thioester linkage from the opposing monomer in the ATG7 homodimer (Klionsky & Schulman 2014).
Where:
  ATG12:ATG7:CysO572-ATG7:ATG10 = complex of ATG10, ATG12:ATG7:CysO572-ATG7
PMID: 23142983, 24699082, 23142976
Followed by: step 32

Step 32: ATG10 transfers ATG12 from ATG7 to ATG10
Equation: ATG12:ATG7:CysO572-ATG7:ATG10 -> ATG7 dimer:GlyK166-ATG10:ATG12
Location: cytosol
Catalysed by: ATG12:ATG7:CysO572-ATG7:ATG10, Atg12 transferase activity
After activation, ATG12 is transferred to ATG10, which has a function that is analogous to an E2 enzyme (Shintani et al. 1999, Mizushima et al. 2002). ATG12 is transferred to the Cys-166 residue of ATG10 to form a thioester (Nemoto et al. 2003).
Where:
  ATG7 dimer:GlyK166-ATG10:ATG12 = complex of ATG7 dimer, ATG12:GlyK166-ATG10
  ATG12:GlyK166-ATG10 = complex of ATG12, GlyK166-ATG10
  GlyK166-ATG10: with N6-glycyl-L-lysine at 166
PMID: 12890687, 12482611, 10508157
Followed by: step 33

Step 33: ATG10:ATG12:ATG7 dimer dissociates
Equation: ATG7 dimer:GlyK166-ATG10:ATG12 -> ATG7 dimer + ATG12:GlyK166-ATG10
Location: cytosol
Following the transfer of ATG12 to ATG10 (Nemoto et al. 2003) the ATG10-ATG12 conjugate dissociates from ATG7.
PMID: 12890687
Followed by: step 29, step 34, step 28

Step 34: ATG10:ATG12 binds ATG5
Equation: ATG5 + ATG12:GlyK166-ATG10 -> ATG12:GlyK166-ATG10:ATG5
Location: cytosol
Nuclear magnetic resonance experiments, mutational analyses and crosslinking experiments show that ATG10 directly recognizes ATG5, binding it to place the side chain of ATG5 Lys-130 into an optimal orientation for its conjugation reaction with ATG12. ATG10 mediates the formation of the ATG12-ATG5 conjugate without a specific E3 enzyme (Yamaguchi et al. 2012).
Where:
  ATG12:GlyK166-ATG10:ATG5 = complex of ATG5, ATG12:GlyK166-ATG10
PMID: 22682742, 16963840, 9759731
Followed by: step 35

Step 35: ATG10 transfers ATG12 from ATG10 to ATG5
Equation: ATG12:GlyK166-ATG10:ATG5 -> ATG10:GlyK130-ATG5:ATG12
Location: cytosol
ATG12 is transferred from ATG10, becoming conjugated to the ATG5 at Lys-130 through an isopeptide bond (Mizushima et al. 1998) that requires no E3-like enzyme. Nuclear magnetic resonance experiments, mutational analyses and crosslinking experiments show that ATG10 directly recognizes ATG5, binding it to place the side chain of ATG5 Lys-130 into an optimal orientation for its conjugation reaction with ATG12, thereby enabling ATG10 to mediate the formation of the ATG12-ATG5 conjugate without a specific E3 enzyme (Yamaguchi et al. 2012).
Where:
  ATG10:GlyK130-ATG5:ATG12 = complex of GlyK130-ATG5:ATG12, ATG10
PMID: 22682742, 16963840, 9759731
Followed by: step 36

Step 36: ATG10 dissociates from ATG12:ATG5
Equation: ATG10:GlyK130-ATG5:ATG12 -> GlyK130-ATG5:ATG12 + ATG10
Location: cytosol
ATG12 is transferred from ATG10, becoming conjugated to the target protein ATG5 at Lys-149 through an isopeptide bond (Mizushima et al. 1998). There is no E3-like enzyme involved in Atg12-Atg5 conjugation. Nuclear magnetic resonance experiments, mutational analyses, and crosslinking experiments showed that ATG10 directly recognizes ATG5, binding it to place the side chain of ATG5 Lys-145 into an optimal orientation for its conjugation reaction with ATG12, thereby enabling ATG10 to mediate the formation of the ATG12-ATG5 conjugate without a specific E3 enzyme (Yamaguchi et al. 2012).
PMID: 22682742, 16963840, 9759731
Followed by: step 39, step 37, step 31

Step 37: ATG5:ATG12 binds ATG16L1
Equation: 4 GlyK130-ATG5:ATG12 + 4 ATG16L1 -> ATG16L1 complex
Location: cytosol
Inhibited by: ATG16L2
ATG5 interacts with the small coiled-coil protein ATG16L1 (Mizushima et al. 1999, Mizushima et al. 2003: mouse proteins were used; Otomo et al. 2013, Kim et al. 2015: human proteins were used). The N-terminus of ATG16L1 binds to the ubiquitin-folds of ATG5, facilitating the formation of the ATG12:ATG5:ATG16L1 complex (Otomo et al. 2013, Kim et al. 2015). The resulting ATG12:ATG5:ATG16L1 complex multimerizes through homotypic interactions of the coiled-coil domain of ATG16L1 (Mizushima et al. 1999, Mizushima et al. 2003: mouse proteins were used; Wible et al. 2019: human proteins were used). The molecular weight of this multimeric complex suggests that it probably represents a tetramer of ATG12:ATG5:ATG16L1 (Kuma et al. 2002: mouse proteins were used).
In multiple human cell lines, ATG16L1 orthologue, ATG16L2, was shown to compete with ATG16L1 for binding to the ATG5:ATG12 complex and to interfere with the formation of autophagosomes (Wible et al. 2019; reviewed in Don Wai Luu et al. 2022). Knockdown of ATG16L2 by siRNA in human neuroblastoma cell line H4 increases the autophagy flux (Lipinski et al. 2010). In mouse embryonic fibroblasts (MEFs), ATG16L2 was shown to bind to the ATG12:ATG5 complex through interaction with ATG5, with a similar affinity as ATG16L1 (Ishibashi et al. 2011). ATG16L2, however, is not required for starvation-induced autophagy in MEFs and cannot substitute for ATG16L1 (Ishibashi et al. 2011). While the loss of Atg16l1 is embryonic-lethal in mouse, loss of Atg16l2 is not (Khor et al. 2019). Conditional double knockout of Atg16l1 and Atg16l2 in mouse T lymphocytes shows that their functions are not redundant and that Atg16l2 loss does not exacerbate Atg16l1 knockout phenotype (Khor et al. 2019). In intestinal epithelium, loss of Atg16l2 reverses the phenotype of a conditional Atg16l1 knockout, suggesting that the role of Atg16l2 in modulating Atg16l1 function is tissue-specific (Khor et al. 2019). In mouse bone marrow-derived macrophages, Atg16l2 is needed to promote autophagy under stress conditions but not under resting conditions, and Atg16l2 may act by promoting binding of Atg16l1 to Atg5 through an unknown mechanism (Wang et al. 2022).
PMID: 35426127, 10406794, 23202584, 22082872, 20627085, 25484072, 31636955, 11897782, 12665549, 31451676, 35239457
Followed by: step 22